Relations of Homo sapiens GPR4 in Comparative Toxicogenomics Database, through Pathway Commons
Pathway Commons computed the links between genes from records about chemicals. Many just mean that two genes share a chemical or a treatment in the cited papers.

GPR4 changes the state of MAPK1; MAPK3.
GPR4 controls expression of CASP3 [PMID 34293432]; IL18 [PMID 34293432]; IL1B [PMID 32370492, 34293432]; IL33 [PMID 34293432]; IL6 [PMID 32370492]; MMP13 [PMID 32370492]; MMP3 [PMID 32370492]; NLRP3 [PMID 34293432]; NOS2 [PMID 32370492]; PTGS2 [PMID 32370492]; TNF [PMID 32370492].
GPR4 has its expression controlled by TGFB1 [PMID 30165855].
GPR4 is affected by 17beta-estradiol [PMID 30165855]; SCH772984 [PMID 33161135]; anti-inflammatory agent; benzo[a]pyrene [PMID 21839799, 22316170, 27901495]; bisphenol A [PMID 25181051, 31715268, 34947998]; butanal [PMID 26079696]; cadmium atom [PMID 24376830]; cobalt dichloride [PMID 19320972]; dioxygen [PMID 33161135]; lysophosphatidylcholine [PMID 34293432]; methotrexate [PMID 24449571]; nickel atom [PMID 25583101]; nickel sulfate [PMID 22714537]; paracetamol [PMID 22230336, 26690555]; quercitrin [PMID 25193878]; tert-butyl hydroperoxide [PMID 15336504]; valproic acid [PMID 25979313, 29154799].